pathway: Benzoate degradation

ModelSEED model template for mycobacteria. Each reaction is followed by the functional roles that bring it into a model.

Parapyruvate <=> 2 Pyruvate (rxn00004; conditional)
  requires: 4-hydroxy-4-methyl-2-oxoglutarate aldolase (EC 4.1.3.17)
4-Carboxy-4-hydroxy-2-oxoadipate <=> Pyruvate + Oxaloacetate (rxn00255; conditional)
  requires: 4-hydroxy-4-methyl-2-oxoglutarate aldolase (EC 4.1.3.17)
H+ + Protocatechuate <=> CO2 + Catechol (rxn00593; conditional)
O2 + Catechol <=> H+ + 2-Hydroxymuconic semialdehyde (rxn00587; conditional)
  requires: catechol 2,3-dioxygenase (EC 1.13.11.2)
Formate + H+ + Oxopent-4-enoate <=> H2O + 2-Hydroxymuconic semialdehyde (rxn01896; conditional)
H2O + 4-Hydroxybenzoyl-CoA <=> CoA + H+ + 4-Hydroxybenzoate (rxn00965; conditional)
NADH + O2 + 2 H+ + 4-Hydroxybenzoate <=> H2O + NAD + CO2 + Quinol (rxn00961; conditional)
O2 + 2,3-Dihydroxybenzoate <=> H+ + 3-Carboxy-2-hydroxymuconate semialdehyde (rxn01096; conditional)
  requires: 2,3-dihydroxybenzoate 3,4-dioxygenase (EC 1.13.11.14)
CO2 + 2-Hydroxymuconic semialdehyde <=> H+ + 3-Carboxy-2-hydroxymuconate semialdehyde (rxn01994; conditional)
H2O + NAD + 2-Hydroxymuconic semialdehyde <=> NADH + 2 H+ + 2-Hydroxymuconate (rxn01993; conditional)
  requires: aminomuconate-semialdehyde dehydrogenase (EC 1.2.1.32)
2-Hydroxymuconate => 4-Oxalocrotonate (rxn02788; conditional)
  requires: 4-oxalocrotonate tautomerase (EC 5.3.2.-)
H+ + 4-Oxalocrotonate <=> CO2 + Oxopent-4-enoate (rxn01894; conditional)
NADP + (S)-3-Hydroxybutyryl-CoA <=> NADPH + H+ + Acetoacetyl-CoA (rxn01452; conditional)
  requires: 3-hydroxybutyryl-CoA dehydrogenase (EC 1.1.1.157)
NADH + O2 + H+ + 3-Hydroxybenzoate <=> H2O + NAD + Gentisate (rxn01884; conditional)
NAD + 3-Oxoadipate <=> NADH + H+ + Maleylacetate (rxn02141; conditional)
Succinyl-CoA + 3-Oxoadipate <=> Succinate + 3-Oxoadipyl-CoA (rxn02143; conditional)
NADP + 3-Oxoadipate <=> NADPH + H+ + Maleylacetate (rxn02142; conditional)
H2O + 3-oxoadipate-enol-lactone => 3-Oxoadipate (rxn02144; conditional)
  requires: Beta-ketoadipate enol-lactone hydrolase (EC 3.1.1.24)
H+ + Glutaconyl-1-CoA <=> CO2 + Crotonyl-CoA (rxn02169; conditional)
4-Carboxymuconolactone <=> H+ + 3-Carboxy-cis,cis-muconate (rxn02369; conditional)
  requires: 3-carboxy-cis,cis-muconate cycloisomerase (EC 5.5.1.2)
4-Carboxy-2,5-dihydro-2-oxofuran-5-acetate <=> H+ + 3-Carboxy-cis,cis-muconate (rxn02370; conditional)
4-Carboxymuconolactone => CO2 + 3-oxoadipate-enol-lactone (rxn02483; conditional)
  requires: 4-carboxymuconolactone decarboxylase (EC 4.1.1.44)
NADH + O2 + H+ + Benzene <=> NAD + cis-Benzeneglycol (rxn02526; conditional)
NAD + cis-Benzeneglycol <=> NADH + H+ + Catechol (rxn00583; conditional)
O2 + Catechol => 2 H+ + cis,cis-Muconate (rxn00588; conditional)
  requires: Catechol 1,2-dioxygenase (EC 1.13.11.1) OR catechol 1,2-dioxygenase (EC 1.13.11.1)
H+ + cis,cis-Muconate <=> (S)-5-Oxo-2,5-dihydrofuran-2-acetate (rxn15641; gapfilling)
(S)-5-Oxo-2,5-dihydrofuran-2-acetate <=> H+ + 3-oxoadipate-enol-lactone (rxn15642; gapfilling)
Maleylacetate <=> 3-Hydroxy-cis,cis-muconate (rxn02746; gapfilling)
O2 + Hydroxyquinol <=> 2 H+ + 3-Hydroxy-cis,cis-muconate (rxn02852; conditional)
  requires: hydroxyquinol 1,2-dioxygenase (EC 1.13.11.37)
4-Carboxy-4-hydroxy-2-oxoadipate <=> H2O + 4-Oxalomesaconate (rxn03089; conditional)
4-Oxalomesaconate <=> 4-Carboxy-2-hydroxyhexa-2,4-dienedioate (rxn07630; conditional)
Parapyruvate <=> H2O + 4-Methylene-2-oxoglutarate (rxn03442; conditional)
NADH + O2 + 2 H+ + Orthanilic acid <=> NAD + NH3 + 3-Sulfocatechol (rxn03496; conditional)
H2O + O2 + 3-Sulfocatechol <=> 2 H+ + Sulfite + 2-Hydroxymuconate (rxn07602; conditional)
  requires: catechol 2,3-dioxygenase (EC 1.13.11.2)
NAD + Pimeloyl-CoA <=> NADH + H+ + 6-Carboxyhex-2-enoyl-CoA (rxn03622; conditional)
H2O + 2-Oxocyclohexane-1-carbonyl-CoA <=> H+ + Pimeloyl-CoA (rxn03871; conditional)
NAD + 2-Hydroxycyclohexane-1-carboxyl-CoA <=> NADH + H+ + 2-Oxocyclohexane-1-carbonyl-CoA (rxn03864; gapfilling)
H2O + Cyclohexa-1,5-dienecarbonyl-CoA <=> 6-Hydroxycyclohex-1-enecarbonyl-CoA (rxn03876; conditional)
NAD + 6-Hydroxycyclohex-1-enecarbonyl-CoA <=> NADH + H+ + 6-Ketoxycyclohex-1-ene-1-carboxyl-CoA (rxn03863; gapfilling)
H2O + Cyclohex-1-ene-1-carboxyl-CoA <=> 2-Hydroxycyclohexane-1-carboxyl-CoA (rxn03879; conditional)
Cyclohex-1-ene-1-carboxyl-CoA => 2 H+ + Cyclohexa-1,5-dienecarbonyl-CoA (rxn16112; gapfilling)
H2O + 6-Carboxyhex-2-enoyl-CoA <=> 3-Hydroxypimelyl-CoA (rxn03880; conditional)
NAD + 3-Hydroxypimelyl-CoA <=> NADH + H+ + 3-Ketopimelyl-CoA (rxn03617; conditional)
  requires: 3-hydroxypimeloyl-CoA dehydrogenase (EC 1.1.1.259)
CoA + 3-Ketopimelyl-CoA <=> Acetyl-CoA + Glutaryl-CoA (rxn03866; conditional)
Cyclohexa-1,5-dienecarbonyl-CoA <=> Cyclohex-2,5-diene-1-carboxyl-CoA (rxn03888; gapfilling)
Cyclohexa-1,5-dienecarbonyl-CoA <=> Cyclohex-1,4-diene-1-carboxyl-CoA (rxn03889; gapfilling)
ATP + CoA + Hexahydrobenzoic acid <=> PPi + AMP + Cyclohexane-1-carboxyl-CoA (rxn03896; conditional)
NADH + O2 + H+ + Benzoate => NAD + cis-1,2-dihydroxybenzoate (rxn03897; conditional)
  requires: Benzoate 1,2-dioxygenase beta subunit (EC 1.14.12.10) OR Benzoate 1,2-dioxygenase alpha subunit (EC 1.14.12.10)
NAD + cis-1,2-dihydroxybenzoate => NADH + CO2 + Catechol (rxn00584; conditional)
  requires: 1,2-dihydroxycyclohexa-3,5-diene-1-carboxylate dehydrogenase (EC 1.3.1.25)
NADPH + O2 + H+ + Benzoate => NADP + cis-1,2-dihydroxybenzoate (rxn03898; conditional)
  requires: Benzoate 1,2-dioxygenase beta subunit (EC 1.14.12.10) OR Benzoate 1,2-dioxygenase alpha subunit (EC 1.14.12.10)
H2O + 4-Carboxy-2-hydroxymuconate semialdehyde <=> Formate + H+ + 4-Methylene-2-oxoglutarate (rxn11610; conditional)
NADPH + O2 + 2 H+ + 4-Hydroxybenzoate <=> H2O + NADP + CO2 + Quinol (rxn00963; conditional)
H2O + H+ + 4-Oxalocrotonate <=> CO2 + 4-Hydroxy-2-oxovalerate (rxn02948; conditional)
2 H2O + 6-Ketoxycyclohex-1-ene-1-carboxyl-CoA <=> H+ + 3-Hydroxypimelyl-CoA (rxn03873; conditional)
4-Oxalomesaconate <=> 4-Carboxy-2-hydroxy-cis,cis-muconate (rxn16552; gapfilling)